Pathway figure: Circulating miR-146a as a possible candidate biomarker in the indeterminate phase of Chagas disease
Paper: Circulating miR-146a as a possible candidate biomarker in the indeterminate phase of Chagas disease. Martha Alicia Ballinas-Verdugo, et al. Biol Res. 2021;54:21. PMC8293491, F6
Text mining of the figure suggests these Homo sapiens genes: PDHB, PDHA1, GNB4, GNG12, GNG2, PPP1R3C, CXCR6, MKNK1, PYCARD, BCL2, EIF2AK2, NFATC1, CCL3, PHKG1, OLR1, FLOT2, EIF2S1, MAPK9, EEA1, CX3CR1, CXCL9, PIK3R1, CXCL12, RUNX1, EIF4EBP1, LCP2, MCL1, LPIN1, NCF2, EIF4E, NFATC3, CXCL10, PRKAR1A, NRAS, MAP3K1, NFAT5, TNFSF10, STAT1, LMNA, PRKCB, OSMR, TFRC, SYK, ITGAV, KRAS, PAK1, GRB2, VAV1, TBX21, PXN, NFKBIE, ITGA6, IGF1, TGFBR2, CXCR3, RBPJ, AXIN1, IFNAR2, STAT4, TIAM1, ACTG1, STAT3, PFKFB3, PDGFB, CREB1, THY1, PDPK1, MSN, NOTCH2, WASF2, YWHAB, GSK3B, TGFBR1, SHC1, CCND2, RHOH, IGF2, SMAD5

Caption: Interaction pathway of mmu-miR-21, mmu-miR-146b and mmu-miR-155 and target genes. These data reveal the interaction of 54 target genes for mmu-miR-21, 14 target genes for mmu-miR-146b and 28 target genes for mmu-miR-155. Red arrows indicate the genes related to virulence by T. cruzi and host immune response. CAMP Responsive Element Binding Protein 1(Creb1), Mitogen-Activated Protein Kinase Kinase Kinase 1 (Map3k1), IQ Motif Containing GTPase Activating Protein 1(Iqgap1), BCL2 Apoptosis Regulator (Bcl2), SMAD Family Member 5 (Smad5), Nuclear factor of activated T cells 1 (Nfatc1), Glicogen Synthase Kinase 3 beta (Gsk3b), Nuclear factor of activated T cells 5 (Nfat5) and Insulin like grown factor 1 receptor (Igf1r)
